One subsystem of OptFlux repository model iCyh755, a genome-scale metabolic model of an organism that the file does not name: 4 reactions and 4 genes.
The model file names no subsystems; reactions are grouped by the subsystem or pathway that their identifiers have in BiGG, VMH, KEGG or MetaCyc, so a group may be only a fragment of its pathway.

reaction | equation | compartment | EC | gene rule | PMID
1-Deoxy-D-xylulose-5-phosphate pyruvate-lyase (carboxylating) | Pyruvate + H+ + Glyceraldehyde3-phosphate => CO2 + 1-deoxy-D-xylulose5-phosphate | cytosol | 2.2.1.7 | Cyan8802_0484 | -
2-Methyl-4-amino-5-hydroxymethylpyrimidine-diphosphate:4-methyl-5- | H+ + 4-Methyl-5--2-phosphoethyl-thiazole + 4-Amino-2-methyl-5-diphosphomethylpyrimidine => PPi + Thiamine phosphate | cytosol | 2.5.1.3 | Cyan8802_2684 | -
ATP:thiamin-phosphate phosphotransferase | ATP + Thiamine phosphate => ADP + TPP | cytosol | 2.7.4.16 | Cyan8802_3257 | -
TPP phosphohydrolase | H2O + TPP => H+ + Phosphate + Thiamine phosphate | cytosol | 3.6.1.15 | Cyan8802_1396 | -

Genes: Cyan8802_0484, Cyan8802_1396, Cyan8802_3257, Cyan8802_2684

Subsystem: Thiamine metabolism